Lysophosphatidic acid receptor 2 (gene LPAR2, UniProt Q9HBW0, HMDBP02847, locus 19p12); also called LPA receptor 2, LPA-2, Lysophosphatidic acid receptor Edg-4

Organism: Homo sapiens
Type: enzyme
Location: Cell membrane; Multi-pass membrane protein; Cell surface
General function: Involved in G-protein coupled receptor protein signaling pathway
Specific function: Receptor for lysophosphatidic acid (LPA), a mediator of diverse cellular activities. Seems to be coupled to the G(i)/G(o), G(12)/G(13), and G(q) families of heteromeric G proteins. Plays a key role in phospholipase C-beta (PLC-beta) signaling pathway. Stimulates phospholipase C (PLC) activity in a manner that is independent of RALA activation
Domains: 7tm_1 (PF00001)

Pathways
Lysophosphatidic Acid LPA2 Signalling (SMP63753)

Associated metabolites
LysoPA(0:0/16:0); LysoPA(0:0/18:0); LysoPA(0:0/18:1(9Z)); LysoPA(0:0/18:2(9Z,12Z)); LysoPA(16:0/0:0); LysoPA(18:0/0:0); LysoPA(18:1(9Z)/0:0); LysoPA(18:2(9Z,12Z)/0:0); LysoPA(O-18:0/0:0); LysoPA(P-16:0/0:0); Guanosine triphosphate; Guanosine diphosphate; Guanosine monophosphate

Gene Ontology
Component: cell part; integral to membrane; intrinsic to membrane; membrane part
Function: transmembrane receptor activity; lysosphingolipid and lysophosphatidic acid receptor activity; bioactive lipid receptor activity; g-protein coupled receptor activity; receptor activity; signal transducer activity; molecular transducer activity
Process: signaling pathway; g-protein coupled receptor protein signaling pathway; cell surface receptor linked signaling pathway; signaling

References
PMID 15489334, PMID 15057824, PMID 15143197, PMID 19306925, PMID 9525886, PMID 10922489, PMID 11093753, PMID 10729222, PMID 16904289